BTNL8 (Homo sapiens): relations recorded in Comparative Toxicogenomics Database

BTNL8 is affected by 17beta-estradiol [PMID 20106945]; 2,3,7,8-tetrachlorodibenzodioxine [PMID 20106945]; 4,4'-sulfonyldiphenol [PMID 33476716]; Arsenic [PMID 36861143]; S-(1,2-dichlorovinyl)-L-cysteine [PMID 35811015]; aflatoxin B1 [PMID 27153756]; all-trans-retinoic acid [PMID 33167477]; benzo[a]pyrene [PMID 20106945, 27901495, 32234424]; cyclosporin A [PMID 20106945]; gold molecular entity [PMID 34973136]; lipopolysaccharide [PMID 35811015]; paracetamol [PMID 29067470]; phenobarbital [PMID 19159669]; potassium chromate [PMID 22714537].